Candidate Homo sapiens genes, from OCR of the figure and alias matching: MAPK1IP1L, HRH1, MAPK1, MAPK3, MAPK11, MAPK12, MAPK13, MAPK14, MAPK8, MAPK9, MAPK10, CRK, AIMP2, GRAP2, AHSA1, POLDIP2, EPHB2, EREG

Caption: The role of the MAPK signaling pathway in atherosclerosis development and progression. This diagram illustrates the role of the MAPK signaling pathway in the formation and progression of atherosclerosis. Various stimuli, including pro-inflammatory factors, extracellular stress, intracellular DNA damage, and protein misfolding, can activate MAPK/p38/JNK/ERK signaling. This activation promotes multiple pathogenic processes, including macrophage transformation, monocyte-platelet aggregate formation, endothelial-to-mesenchymal transition (EndMT), endothelial cell adhesion, inflammation, and vascular smooth muscle cell (VSMC) proliferation and migration. Additionally, modified lipids such as oxLDL and eLDL enhance MAPK activation through PPARγ, leading to increased foam cell formation. Other regulatory factors, such as Ereg and TGF-β, further contribute to MAPK-mediated endothelial dysfunction and atherosclerosis progression. These interconnected mechanisms highlight MAPK as a critical regulator of vascular pathology, making it a potential therapeutic target for atherosclerosis treatment
Paper: The Role of the MAPK Signaling Pathway in Cardiovascular Disease: Pathophysiological Mechanisms and Clinical Therapy. Xueyang Wang, et al. Int J Mol Sci. 2025 Mar;26(6). PMC11942496, F4
Pathway figure: The MAPK signaling pathway in atherosclerosis development and progression
